enabled by tnfsf13b Drer
Organism: Danio rerio
Type: Gene Ontology causal activity model
Gene products: tnfsf13b

Activities:
1. activity of tnfsf13b [direct assay: PMID 20382231]
   part of: B cell homeostasis [PMID 20382231]